Organism: Homo sapiens

Regulation collected from pathway and interaction resources:
PRKAA1 (5'-AMP-activated protein kinase catalytic subunit alpha-1) acts on [this gene product] [PhosphoSite; PMID 33563064]
E2F4 (Transcription factor E2F4) regulates transcription of [this gene product] [HTRIdb; PMID 17531812]
FOXP3 (Forkhead box protein P3) regulates transcription of [this gene product] [HTRIdb; PMID 20554955]
Phosphorylation at Ser351 by PRKAA1 [PhosphoSite]
Binding partners, no direction known: MCC [HINT, HuRI, SPIKE; PMID 17353931, 33961781, 17145710]; NFKBIB [CancerCellMap, HINT, HPRD, NetPath, SPIKE, Wang; PMID 14743216, 33961781, 17145710]; YWHAG [DOMINO, HINT, HPRD, IntAct, SPIKE; PMID 15324660, 17353931, 33961781, 35271311, 36931259, 17145710]

Intercellular roles and location: intracellular
NetPath pathways: Tumor necrosis factor (TNF) alpha

Target: RASAL2
Identifier: Q9UJF2
Protein name: Ras GTPase-activating protein nGAP